Reaction catalysed:
- spermidine + O2 + H2O = 4-aminobutanal + propane-1,3-diamine + H2O2
Rhea reactions: spermidine + O2 + H2O = 4-aminobutanal + propane-1,3-diamine + H2O2 (RHEA:25820); spermine + O2 + H2O = N-(3-aminopropyl)-4-aminobutanal + propane-1,3-diamine + H2O2 (RHEA:25824); N(1)-acetylspermine + O2 + H2O = N-(3-acetamidopropyl)-4-aminobutanal + propane-1,3-diamine + H2O2 (RHEA:25996)
Cofactors recorded on its proteins: Cu cation (1), Zn(2+) (1), L-topaquinone residue (1), Mn(2+) (1), FAD (1)
Pathways recorded on its proteins:
- Amine and polyamine degradation (1)
- Amine and polyamine degradation; spermine degradation (1)

Swiss-Prot proteins (2 in 2 organisms):
- Heliotropium indicum (Indian heliotrope): HSO (A0A8T9EMC0)
- Zea mays (Maize): MPAO1 (O64411)

This is EC 1.5.3.14, polyamine oxidase (propane-1,3-diamine-forming).
Other names: maize PAO; MPAO
Class: Oxidoreductases (EC 1.-.-.-) > Acting on the CH-NH group of donors (EC 1.5.-.-) > With oxygen as acceptor (EC 1.5.3.-)
Comments:
- As the products of the reaction cannot be converted directly to other polyamines, this class of polyamine oxidases is considered to be involved in the terminal catabolism of polyamines.
- Catalyzes less efficiently the oxidation of N(1)-acetylspermine and spermine.
- Differs in specificity from EC 1.5.3.13, EC 1.5.3.15, EC 1.5.3.16 and EC 1.5.3.17.
- Formerly EC 1.5.3.11, EC 1.5.3.n6, EC 1.5.3.n7, EC 1.5.3.n8 and EC 1.5.3.n9.
